CALHM4 (Homo sapiens): relations recorded in Comparative Toxicogenomics Database

CALHM4 is affected by N,N-diethyl-m-toluamide [PMID 27091632]; benzo[a]pyrene [PMID 27901495]; bisphenol A [PMID 31601247]; fipronil [PMID 27091632]; fulvestrant [PMID 31601247]; valproic acid [PMID 29154799].